IMP biosynthesis via de novo pathway in Clostridium tetani (strain Massachusetts / E88)

Class: Purine metabolism

Sub-pathway: 5-amino-1-(5-phospho-D-ribosyl)imidazole from N(2)-formyl-N(1)-(5-phospho-D-ribosyl)glycinamide
Step 2 of 2: Phosphoribosylformylglycinamidine cyclo-ligase, gene purM (CTC_01964), UniProt Q892X1, EC 6.3.3.1
  2-formamido-N(1)-(5-O-phospho-beta-D-ribosyl)acetamidine + ATP = 5-amino-1-(5-phospho-beta-D-ribosyl)imidazole + ADP + phosphate + H(+) [RHEA:23032]
  Location: Cytoplasm
  Evidence for the pathway: by sequence model

Sub-pathway: 5-amino-1-(5-phospho-D-ribosyl)imidazole-4-carboxamide from 5-amino-1-(5-phospho-D-ribosyl)imidazole-4-carboxylate
Step 1 of 2: Phosphoribosylaminoimidazole-succinocarboxamide synthase, gene purC (CTC_01170), UniProt Q895U7, EC 6.3.2.6
  5-amino-1-(5-phospho-D-ribosyl)imidazole-4-carboxylate + L-aspartate + ATP = (2S)-2-[5-amino-1-(5-phospho-beta-D-ribosyl)imidazole-4-carboxamido]succinate + ADP + phosphate + 2 H(+) [RHEA:22628]
  Evidence for the pathway: by sequence model

Sub-pathway: 5-formamido-1-(5-phospho-D-ribosyl)imidazole-4-carboxamide from 5-amino-1-(5-phospho-D-ribosyl)imidazole-4-carboxamide (10-formyl THF route)
Step 1 of 1: Bifunctional purine biosynthesis protein PurH, gene purH (CTC_01962), UniProt Q892X3, EC 2.1.2.3, 3.5.4.10
  (6R)-10-formyltetrahydrofolate + 5-amino-1-(5-phospho-beta-D-ribosyl)imidazole-4-carboxamide = 5-formamido-1-(5-phospho-D-ribosyl)imidazole-4-carboxamide + (6S)-5,6,7,8-tetrahydrofolate [RHEA:22192]
  IMP + H2O = 5-formamido-1-(5-phospho-D-ribosyl)imidazole-4-carboxamide [RHEA:18445]
  Evidence for the pathway: by sequence model

Sub-pathway: IMP from 5-formamido-1-(5-phospho-D-ribosyl)imidazole-4-carboxamide
Step 1 of 1: Bifunctional purine biosynthesis protein PurH, gene purH (CTC_01962), UniProt Q892X3, EC 2.1.2.3, 3.5.4.10
  (6R)-10-formyltetrahydrofolate + 5-amino-1-(5-phospho-beta-D-ribosyl)imidazole-4-carboxamide = 5-formamido-1-(5-phospho-D-ribosyl)imidazole-4-carboxamide + (6S)-5,6,7,8-tetrahydrofolate [RHEA:22192]
  IMP + H2O = 5-formamido-1-(5-phospho-D-ribosyl)imidazole-4-carboxamide [RHEA:18445]
  Evidence for the pathway: by sequence model
